Reaction: NADP+ + R-(+)-1-Phenylethanol <-> H+ + NADPH + Acetophenone (SABIO-RK)

Lactobacillus brevis: With NAD(+) or NADP(+) as acceptor (EC 1.1.1), radh (Q84EX5). Source: Atomic resolution structures of R-specific alcohol dehydrogenase from Lactobacillus brevis provide the structural bases of its substrate and cosubstrate specificity (PMID 15896805).
  - R-(+)-1-Phenylethanol + NADP+ => NADPH + H+ + Acetophenone; recombinant; pH 7, 30 °C; Km(NADP+) 1.5e-05 ± 4e-07 M, kcat/Km(NADP+) 2.9e+05 M^-1 s^-1, kcat 4.4 ± 0.1 s^-1
  - R-(+)-1-Phenylethanol + NADP+ => H+ + NADPH + Acetophenone
  - Acetophenone + H+ + NADPH => R-(+)-1-Phenylethanol + NADP+; recombinant; pH 7, 30 °C; kcat 38.1 ± 4.7 s^-1, kcat/Km(NADPH) 9.5e+05 M^-1 s^-1, Km(NADPH) 4e-05 ± 5e-06 M
  - R-(+)-1-Phenylethanol + NADP+ => Acetophenone + NADPH + H+; recombinant; pH 7, 30 °C; Km(R-(+)-1-Phenylethanol) 0.0029 ± 0.0002 M, kcat/Km(R-(+)-1-Phenylethanol) 1900 M^-1 s^-1, kcat 5.4 ± 0.3 s^-1
  - NADP+ + R-(+)-1-Phenylethanol => NADPH + H+ + Acetophenone
  - H+ + NADPH + Acetophenone => NADP+ + R-(+)-1-Phenylethanol; recombinant; pH 7, 30 °C; Km(Acetophenone) 0.0028 ± 0.0002 M, kcat 44.5 ± 3.7 s^-1, kcat/Km(Acetophenone) 1.6e+04 M^-1 s^-1